Organism: Homo sapiens

Regulation collected from pathway and interaction resources:
AKT1 (RAC-alpha serine/threonine-protein kinase) acts on [this gene product] [PhosphoSite; PMID 33594058]
FOXP3 (Forkhead box protein P3) regulates transcription of [this gene product] [HTRIdb; PMID 20554955]
Phosphorylation at Ser14 by AKT1 [PhosphoSite]
Binding partners, no direction known: [this gene product] [DIP, HINT, HuRI, IntAct; PMID 27487210, 26972053, 27648300, 28066558, 30503338, 25416956, 32296183]; CASTOR2 [HINT, IntAct, KEGG; PMID 26972053, 33961781]; WDR59 [HINT, IntAct; PMID 26972053, 33961781]; ZC2HC1A [HINT, HuRI, IntAct; PMID 33961781, 25416956, 32296183]

Intercellular roles and location: intracellular

Target: CASTOR1
Identifier: Q8WTX7
Protein name: Cytosolic arginine sensor for mTORC1 subunit 1